Pathway: AMP biosynthesis via salvage pathway
Organism: Vibrio vulnificus (strain CMCP6)

Class: Purine metabolism

Sub-pathway: AMP from ADP
Step 1 of 1: Adenylate kinase, gene adk (VV1_0188), UniProt Q8DFM1, EC 2.7.4.3
  AMP + ATP = 2 ADP [RHEA:12973]
  Location: Cytoplasm
  Evidence for the pathway: by sequence model

Sub-pathway: AMP from adenine
Step 1 of 1: Adenine phosphoribosyltransferase, gene apt (VV1_2002), UniProt Q8DB25, EC 2.4.2.7
  AMP + diphosphate = 5-phospho-alpha-D-ribose 1-diphosphate + adenine [RHEA:16609]
  Location: Cytoplasm
  Function: Catalyzes a salvage reaction resulting in the formation of AMP, that is energically less costly than de novo synthesis.
  Evidence for the pathway: by sequence model
